Nab1 (MGI:MGI:107564)
Organism: Mus musculus
Type: Gene Ontology causal activity model

Annotated activities:
- Nab1 acts causally upstream of or within regulation of epidermis development [genetic interaction: PMID 16136673]
- Nab1 acts causally upstream of or within Schwann cell differentiation [genetic interaction: PMID 16136673]
- Nab1 acts causally upstream of or within myelination [genetic interaction: PMID 16136673]
- Nab1 acts causally upstream of or within endochondral ossification [genetic interaction: PMID 16136673]
- Nab1 acts causally upstream of or within regulation of DNA-templated transcription [genetic interaction: PMID 16136673]
- Nab1 has transcription factor binding [direct assay: PMID 8668170]